DNMT1-UHRF1-USP7 complex
Homo sapiens, CORUM

Overexpression of UHRF1 promotes silencing of tumor suppressor genes and predicts outcome in hepatoblastoma. The trimeric UHRF1 repression complex might play a crucial role in deep silencing of the TSGs (tumor suppressor genes) HHIP, IGFBP3, and SFRP1 in HB (hepatoblastoma) via combined epigenetic mechanisms, comprising repressive histone modification and DNA methylation (PMID: 29507645).

Functions: DNA (cytosine-5-)-methyltransferase activity; ubiquitin protein ligase binding; histone modifying activity; chromosomal DNA methylation maintenance following DNA replication
Disease: UHRF1 predicts predicts outcome in hepatoblastoma (HB) (PMID: 29507645).
Drugs: The two DNMT inhibitors azacitidine (5-Aza) and decitabine are hypomethylating agents (HMAs) currently approved for clinical use (PMID: 29301553). They are the most commonly used nucleoside agents in cancer. After cellular uptake, the first limiting step is the ATP-dependent phosphorylation of nucleosides to form monophosphorylated nucleotides. These monophosphorylated nucleotides are incorporated into DNA in the place of cytosine. Then, DNMTs recognize the azacytosine-guanine dinucleotide and catalyze the methylation reaction by forming a covalent bond with the cytosine ring. The covalent complex at C6 cannot be resolved through b-elimination, because of the presence of a nitrogen atom at position 5. Covalently trapped DNMTs are degraded, resulting in the depletion of cellular DNMTs (PMID: 34452630). Zebularine is a DNMT1-specific mechanistic inhibitor (PMID: 17085482).
Cell line: human hepatoblastoma cell lines HUH6
Purification: coimmunoprecipitation; western blot
Reference: PMID 29507645

Subunits (3):
- DNMT1 (DNA methyltransferase 1): DNA (cytosine-5)-methyltransferase 1
- UHRF1 (ubiquitin like with PHD and ring finger domains 1): E3 ubiquitin-protein ligase UHRF1
- USP7 (ubiquitin specific peptidase 7): Ubiquitin carboxyl-terminal hydrolase 7
